Equation: glycolithocholate + 3'-phosphoadenylyl sulfate = glycolithocholate 3-sulfate + adenosine 3',5'-bisphosphate + H(+)
Left side:
- glycolithocholate: CHEBI:60008; formula C26H42NO4, charge -1; SMILES C[C@H](CCC(=O)NCC(=O)[O-])[C@H]1CC[C@H]2[C@@H]3CC[C@@H]4C[C@H](O)CC[C@]4(C)[C@H]3CC[C@]12C
- 3'-phosphoadenylyl sulfate [3'-phosphonato-5'-adenylyl sulfate(4−)]: CHEBI:58339; formula C10H11N5O13P2S, charge -4; SMILES Nc1ncnc2c1ncn2[C@@H]1O[C@H](COP(=O)([O-])OS(=O)(=O)[O-])[C@@H](OP(=O)([O-])[O-])[C@H]1O
Right side:
- glycolithocholate 3-sulfate [sulfoglycolithocholate(2−)]: CHEBI:60007; formula C26H41NO7S, charge -2; SMILES C[C@H](CCC(=O)NCC(=O)[O-])[C@H]1CC[C@H]2[C@@H]3CC[C@@H]4C[C@H](OS(=O)(=O)[O-])CC[C@]4(C)[C@H]3CC[C@]12C
- adenosine 3',5'-bisphosphate [adenosine 3',5'-bismonophosphate(4−)]: CHEBI:58343; formula C10H11N5O10P2, charge -4; SMILES Nc1ncnc2c1ncn2[C@@H]1O[C@H](COP(=O)([O-])[O-])[C@@H](OP(=O)([O-])[O-])[C@H]1O
- H(+) [hydron]: CHEBI:15378; formula H, charge 1; SMILES [H+]
Reaction SMILES (left to right): [H][C@]12CC[C@]3([H])[C@]([H])(CC[C@@]4(C)[C@@]3([H])CC[C@]4([H])[C@H](C)CCC(=O)NCC(=O)[O-])[C@@]1(C)CC[C@@H](O)C2.NC1=NC=NC2=C1N=CN2[C@@H]1O[C@H](COP(=O)([O-])OS(=O)(=O)[O-])[C@@H](OP(=O)([O-])[O-])[C@H]1O>>[H][C@]12CC[C@]3([H])[C@]([H])(CC[C@@]4(C)[C@@]3([H])CC[C@]4([H])[C@H](C)CCC(=O)NCC(=O)[O-])[C@@]1(C)CC[C@@H](OS(=O)(=O)[O-])C2.NC1=NC=NC2=C1N=CN2[C@@H]1O[C@H](COP(=O)([O-])[O-])[C@@H](OP(=O)([O-])[O-])[C@H]1O.[H+]
Status: approved, chemically balanced.

Enzymes curated in Swiss-Prot (6 proteins, 4 organisms):
- Homo sapiens (Human): SULT2A1 (Q06520; physiological direction left-to-right; experimental; PMID:20102295)
- Rattus norvegicus (Rat): Sult2a1 (P15709; physiological direction left-to-right; by similarity); Sult2a6 (P22789; physiological direction left-to-right; experimental; PMID:2754334)
- Macaca fascicularis (Crab-eating macaque) (Cynomolgus monkey): SULT2A1 (P52842; physiological direction left-to-right; by similarity)
- Mus musculus (Mouse): Sult2a6 (B2RVI8; physiological direction left-to-right; by similarity); Sult2a1 (P52843; physiological direction left-to-right; by similarity)

Literature: PMID:2754334, PMID:20102295, PMID:12543708, PMID:3470420

Enzyme classification: EC 2.8.2.14, bile-salt sulfotransferase
Cross-references: KEGG R07287; MetaCyc RXN-8729
Rhea entry RHEA:10908.
